UDP-N-acetyl-alpha-D-glucosamine biosynthesis in Klebsiella pneumoniae subsp. pneumoniae (strain ATCC 700721 / MGH 78578)

Class: Nucleotide-sugar biosynthesis

Sub-pathway: N-acetyl-alpha-D-glucosamine 1-phosphate from alpha-D-glucosamine 6-phosphate (route II)
Step 2 of 2: Bifunctional protein GlmU, gene glmU (KPN78578_40940), UniProt A6TG34, EC 2.7.7.23, 2.3.1.157
  alpha-D-glucosamine 1-phosphate + acetyl-CoA = N-acetyl-alpha-D-glucosamine 1-phosphate + CoA + H(+) [RHEA:13725]
  N-acetyl-alpha-D-glucosamine 1-phosphate + UTP + H(+) = UDP-N-acetyl-alpha-D-glucosamine + diphosphate [RHEA:13509]
  Cofactors: Mg(2+)
  Location: Cytoplasm
  Evidence for the pathway: by sequence model

Sub-pathway: UDP-N-acetyl-alpha-D-glucosamine from N-acetyl-alpha-D-glucosamine 1-phosphate
Step 1 of 1: Bifunctional protein GlmU, gene glmU (KPN78578_40940), UniProt A6TG34, EC 2.7.7.23, 2.3.1.157
  alpha-D-glucosamine 1-phosphate + acetyl-CoA = N-acetyl-alpha-D-glucosamine 1-phosphate + CoA + H(+) [RHEA:13725]
  N-acetyl-alpha-D-glucosamine 1-phosphate + UTP + H(+) = UDP-N-acetyl-alpha-D-glucosamine + diphosphate [RHEA:13509]
  Cofactors: Mg(2+)
  Location: Cytoplasm
  Function: Catalyzes the last two sequential reactions in the de novo biosynthetic pathway for UDP-N-acetylglucosamine (UDP-GlcNAc). The C-terminal domain catalyzes the transfer of acetyl group from acetyl coenzyme A to glucosamine-1-phosphate (GlcN-1-P) to produce N-acetylglucosamine-1-phosphate (GlcNAc-1-P), which is converted into UDP-GlcNAc by the transfer of uridine 5-monophosphate (from uridine 5-triphosphate), a reaction catalyzed by the N-terminal domain.
  Evidence for the pathway: by sequence model
